Organism: Mus musculus
Source: TRRUST v2
Content: regulatory links found by sentence-based text mining and checked by hand

Repressed targets (1):
- Il10 (interleukin 10): PMID 22336179

Transcription factor: Pbrm1 (polybromo 1)
